L-proline biosynthesis in Burkholderia cenocepacia (strain HI2424)

Class: Amino-acid biosynthesis

Sub-pathway: L-glutamate 5-semialdehyde from L-glutamate
Step 1 of 2: Glutamate 5-kinase, gene proB (Bcen2424_0584), UniProt A0K4B1, EC 2.7.2.11
  L-glutamate + ATP = L-glutamyl 5-phosphate + ADP [RHEA:14877]
  Location: Cytoplasm
  Function: Catalyzes the transfer of a phosphate group to glutamate to form L-glutamate 5-phosphate.
  Evidence for the pathway: by sequence model
Step 2 of 2: Gamma-glutamyl phosphate reductase, gene proA (Bcen2424_0657), UniProt A0K4I3, EC 1.2.1.41
  L-glutamate 5-semialdehyde + phosphate + NADP(+) = L-glutamyl 5-phosphate + NADPH + H(+) [RHEA:19541]
  Location: Cytoplasm
  Function: Catalyzes the NADPH-dependent reduction of L-glutamate 5-phosphate into L-glutamate 5-semialdehyde and phosphate. The product spontaneously undergoes cyclization to form 1-pyrroline-5-carboxylate.
  Evidence for the pathway: by sequence model
